Organism: Mus musculus

Ligands in cell-cell communication lists:
- Cd1d1 (Antigen-presenting glycoprotein CD1d1): listed by CellChatDB v2; CEACAM signalling; cell-cell contact; PMID 24104458
- Cd8a (T-cell surface glycoprotein CD8 alpha chain): listed by CellChatDB v2; CEACAM signalling; cell-cell contact; PMID 24104458
- Ceacam1 (Cell adhesion molecule CEACAM1): listed by CellChatDB v2; CEACAM signalling; cell-cell contact; PMID 11590190

Receptor: Ceacam5
Protein name: Cell adhesion molecule CEACAM5